UMP biosynthesis via de novo pathway in Hyphomonas neptunium (strain ATCC 15444)

Class: Pyrimidine metabolism

Sub-pathway: (S)-dihydroorotate from bicarbonate
Step 1 of 3: Carbamoyl phosphate synthase small chain, gene carA (HNE_2892), UniProt Q0BY73, EC 6.3.5.5
  hydrogencarbonate + L-glutamine + 2 ATP + H2O = carbamoyl phosphate + L-glutamate + 2 ADP + phosphate + 2 H(+) [RHEA:18633]
  L-glutamine + H2O = L-glutamate + NH4(+) [RHEA:15889]
  Function: Small subunit of the glutamine-dependent carbamoyl phosphate synthetase (CPSase). CPSase catalyzes the formation of carbamoyl phosphate from the ammonia moiety of glutamine, carbonate, and phosphate donated by ATP, constituting the first step of 2 biosynthetic pathways, one leading to arginine and/or urea and the other to pyrimidine nucleotides. The small subunit (glutamine amidotransferase) binds and cleaves glutamine to supply the large subunit with the substrate ammonia.
  Evidence for the pathway: by sequence model
Step 2 of 3: Aspartate carbamoyltransferase catalytic subunit, gene pyrB (HNE_2302), UniProt Q0BZU6, EC 2.1.3.2
  carbamoyl phosphate + L-aspartate = N-carbamoyl-L-aspartate + phosphate + H(+) [RHEA:20013]
  Function: Catalyzes the condensation of carbamoyl phosphate and aspartate to form carbamoyl aspartate and inorganic phosphate, the committed step in the de novo pyrimidine nucleotide biosynthesis pathway.
  Evidence for the pathway: by sequence model

Sub-pathway: UMP from orotate
Step 1 of 2: Orotate phosphoribosyltransferase, gene pyrE (HNE_0874), UniProt Q0C3U2, EC 2.4.2.10
  orotidine 5'-phosphate + diphosphate = orotate + 5-phospho-alpha-D-ribose 1-diphosphate [RHEA:10380]
  Cofactors: Mg(2+)
  Function: Catalyzes the transfer of a ribosyl phosphate group from 5-phosphoribose 1-diphosphate to orotate, leading to the formation of orotidine monophosphate (OMP).
  Evidence for the pathway: by sequence model
